Candidate Homo sapiens genes, from OCR of the figure and alias matching: CTNNB1, RHOA, CDT1

Caption: Cif hijacks several and various signaling pathways by inhibiting the ubiquitin ligase activity of CRL. Cif is injected in the host cells and impairs CRL activity via binding to NEDD8. This inhibition results in stabilization of (i) p21 and p27 leading to cell cycle inhibition; (ii) Cdt1 allowing inappropriate replication; (iii) RhoA inducing actin stress fibers; (iv) IkB leading to alteration of inflammatory response; (v) β-catenin promoting differentiation process disruption and tolerogenicity; (vi) unidentified protein(s) inducing apoptosis.
Paper: Cycle Inhibiting Factors (Cifs): Cyclomodulins That Usurp the Ubiquitin-Dependent Degradation Pathway of Host Cells. Frédéric Taieb, et al. Toxins (Basel). 2011 Apr;3(4):356-368. PMC3202828, F5
Pathway figure: Cif hijacks several and various signaling pathways by inhibiting the ubiquitin ligase activity of CRL
